Transcription factor: Nr3c1 (nuclear receptor subfamily 3, group C, member 1)
Species: Mus musculus
Database: TRRUST v2
Content: regulatory links found by sentence-based text mining and checked by hand

Activated targets (6):
- Abcc2 (ATP-binding cassette, sub-family C member 2): PMID 21330447
- Brca1 (breast cancer 1, early onset): PMID 22328717
- Fam89b (family with sequence similarity 89, member B): PMID 19463811, 9521864, 10416832, 11971959, 16873444
- Nfkbia (nuclear factor of kappa light polypeptide gene enhancer in B cells inhibitor, alpha): PMID 12361720
- Ptx3 (pentraxin related gene): PMID 18703503
- Slc10a1 (solute carrier family 10 (sodium/bile acid cotransporter family), member 1): PMID 21330447

Repressed targets (6):
- Cdk6 (cyclin dependent kinase 6): PMID 9154817
- Ccnd3 (cyclin D3): PMID 9154817
- Cdk4 (cyclin dependent kinase 4): PMID 9154817
- Runx2 (runt related transcription factor 2): PMID 22422618
- Hes1 (hes family bHLH transcription factor 1): PMID 10648599
- Pdhx (pyruvate dehydrogenase complex, component X): PMID 23274887

Targets, direction not stated (7):
- Ch25h (cholesterol 25-hydroxylase): PMID 24755251
- Crh (corticotropin releasing hormone): PMID 10517666
- Npas4 (neuronal PAS domain protein 4): PMID 23020797
- Nr0b1 (nuclear receptor subfamily 0, group B, member 1): PMID 16857744
- Ptgs2 (prostaglandin-endoperoxide synthase 2): PMID 18650268
- Trim63 (tripartite motif-containing 63): PMID 18612045
- Vdr (vitamin D (1,25-dihydroxyvitamin D3) receptor): PMID 20398752
